Organism: Mus musculus
Source: miRTarBase
Content: experimentally tested microRNA to target interactions; genes are those of the organism named

Weak evidence from HITS-CLIP, PMID 21258322 (11):
Bri3bp, Ctla2a, Lpar2, Mcmdc2, Mplkip, Myo1c, Peli2, Phf14, Tnfrsf10b, Uba1y, Vmn1r58

Weak evidence from HITS-CLIP, PMID 23142080 (2):
- Zfp263 (zinc finger protein 263)
- Gys1 (glycogen synthase 1, muscle)

Weak evidence from HITS-CLIP, PMID 23597149 (3):
- Mcl1 (myeloid cell leukemia sequence 1)
- Onecut3 (one cut domain, family member 3)
- Serpinf2 (serine (or cysteine) peptidase inhibitor, clade F, member 2)

Weak evidence from HITS-CLIP, PMID 25083871 (3):
Mfsd2b Pde5a Ttc7

microRNA: mmu-miR-1251-5p
